Rat IRE1-mediated unfolded protein response
Organism: Rattus norvegicus
Type: Gene Ontology causal activity model

Activities:
1. protein disulfide isomerase activity, enabled by Pdia6 [biological aspect of ancestor: GO_REF:0000033]
   part of: IRE1-mediated unfolded protein response [PMID 24508390]

Gene products: Pdia6